S100a8 (MGI:MGI:88244)
Organism: Mus musculus
Type: Gene Ontology causal activity model

Annotated activities:
- S100a8 acts causally upstream of or within positive regulation of peptide secretion [direct assay, mutant phenotype: PMID 18820689]
- S100a8 acts causally upstream of or within positive regulation of peptide secretion (occurs in lung) [direct assay, mutant phenotype: PMID 18820689]
- S100a8 acts causally upstream of or within astrocyte development [genetic interaction: PMID 22577135]